Organism: Saccharomyces cerevisiae S288C
Source: CYC2008 curated catalogue

Subunits:
1. IMP1
2. IMP2
3. SOM1

Method: Affinity Capture-Western
References: PMID 10821182

Complex: mitochondrial inner membrane peptidase complex